Organism: Homo sapiens

Regulation collected from pathway and interaction resources:
ATM (Serine-protein kinase ATM) acts on [this gene product] [SPIKE; PMID 17525332]
E2F4 (Transcription factor E2F4) regulates transcription of [this gene product] [HTRIdb; PMID 17531812]
Y RNAs acts on [this gene product] [lncrnadb; PMID 6164096]
Binding partners, no direction known: PUF60 [HINT, SPIKE; PMID 17353931, 33961781]

Intercellular roles and location: intracellular

Target: RO60
Identifier: P10155
Protein name: RNA-binding protein RO60